SynGO synapse annotation of Atp6v0a4
Organism: Mus musculus
Type: Gene Ontology causal activity model
Rationale: This annotation is part of a systematic annotation of all synaptic vesicle V-ATPases. Rationale: The luminal V-ATPase is known to be present in the membrane of synaptic vesicles where it drives the import of neurotransmitter molecules via a range of antiporter protein complexes (PMID:28383767). The mammalian V-ATPases consists of a peripheral V1 domain and an integral V0 domain that together play a role in synaptic vesicle proton loading (PMID: 16524922, 32165585). The V1 domain is known to be involved in ATP hydrolysis while the V0 domain is known to be involved in proton translocation across the synaptic vesicle membrane. The annotated paper explores the role of V-ATPase in synaptic vesicle proton loading with regards to synaptic vesicle endo/exocytosis. Figure 1B: V-ATPase tagged subunits expressed in hippocampal neurons shows a punctate fluorescent pattern and colocalises with presynaptic marker Synaptobrevin2-pHluorin (Syb2-pHl) indicating a localisation in presynaptic boutons. Figure 4A and S4: Fluorescence recovery curves of GFP-V1B2 show a decrease in ampltidue in silence conditions (0 mM Ca2+, 1 mM TTX) compared to a depolarised condition (45 mM K+). Similar profiles were observed for subunits GFP-V1A and GFP-V1H. Upon lumenal pH neutralisation (NH4Cl) and alkalinization (FCCP) conditions, fluorescence recovery of GFP-V1B2 is almost completely abolished indicating a crucial role of intravesicular pH as a regulator of V-ATPase assembly at presynaptic boutons. Figure 5A-C: A significant decrease in cumulative exocytosis amplitude is observed in the presence of SaliPhe (70% for V0c-pHl and 65% for Syb2-pHl) indicating that pharmocologically locking the assembly of V-ATPase leads to a decline in release. Figure 7E: Schematic depicts the role of V-ATPase assembly/disassembly in NT uptake coupled to the SV exo/endocytosis cycle.". Experimental description: Dissociated hippocampal cultures from postnatal day 0
Gene products: Atp6v0a4

Annotated activities:
1. activity of Atp6v0a4 [cell-based assay, fluorescence recovery after photobleaching, over expression analysis, pharmacological assay: PMID 28793259]
   part of: synaptic vesicle lumen acidification (occurs in hippocampal formation) [PMID 28793259]